Regulatory network generated by TGMI algorithm for the lignin biosynthesis pathway
TGMI: an efficient algorithm for identifying pathway regulators through evaluation of triple-gene mutual interaction. Chathura Gunasekara, et al. Nucleic Acids Res. 2018 Jun 20;46(11):e67-e67. PMC6009660, F2

Regulatory network generated by TGMI algorithm for the Arabidopsis thaliana lignin biosynthesis pathway using the microarray data generated from hypocotyledonous stem tissues under the short-day condition. Green nodes represent pathway genes. All other nodes are TFs regardless of what colors they are. Light coral nodes represent positive known pathway regulators in current knowledgebase with the literature evidence being provided.

Candidate Homo sapiens genes, from OCR of the figure and alias matching: ZFP1, NDST2, TNFRSF11A, SND1, ARF4, ARF6, NDST1, NCS1, CCR1, SLC2A1
